# Furcatin
KEGG compound C10458

## Properties
  Formula: C20H28O10
  Exact mass: 428.1682
  Mol weight: 428.43

## Cross-references
  CAS: 499-33-2
  PubChem: 12641
  ChEBI: 5196
  KNApSAcK: C00002745
  J-GLOBAL: J412.502I
